Curated chemical-gene interactions, Comparative Toxicogenomics Database
Organism: Caenorhabditis elegans

The compound results in decreased activity of protein:
- ACHE (PMID 18569613)

Compound: Phosphamidon (MeSH D010707)
